A compound

Properties:
Formula: C12H23O14P
Exact mass: 422.0825
Mol weight: 422.28

Reactions:
2 GDP-mannose + this compound <=> 2 GDP + 2-O-(beta-D-Mannosyl-(1->2)-beta-D-mannosyl)-bis(myo-inositol) 1,3'-phosphate (R12338, EC 2.4.1.361)
GDP-mannose + this compound <=> GDP + 2-O-(beta-D-Mannosyl)-bis(myo-inositol) 1,3'-phosphate (R12339, EC 2.4.1.361)

The compound described above: Bis(myo-inositol) 1,3'-phosphate
KEGG compound C22088

Cross-references:
PubChem: 384585146
